Lipoteichoic acid biosynthesis in Listeria welshimeri serovar 6b (strain ATCC 35897 / DSM 20650 / CCUG 15529 / CIP 8149 / NCTC 11857 / SLCC 5334 / V8)

Class: Cell wall biogenesis

Member: D-alanine--D-alanyl carrier protein ligase, gene dltA (lwe0956), UniProt A0AH92, EC 6.2.1.54
  holo-[D-alanyl-carrier protein] + D-alanine + ATP = D-alanyl-[D-alanyl-carrier protein] + AMP + diphosphate [RHEA:55132]
  Location: Cytoplasm
  Function: Catalyzes the first step in the D-alanylation of lipoteichoic acid (LTA), the activation of D-alanine and its transfer onto the D-alanyl carrier protein (Dcp) DltC. In an ATP-dependent two-step reaction, forms a high energy D-alanyl-AMP intermediate, followed by transfer of the D-alanyl residue as a thiol ester to the phosphopantheinyl prosthetic group of the Dcp. D-alanylation of LTA plays an important role in modulating the properties of the cell wall in Gram-positive bacteria, influencing the net charge of the cell wall.
  Evidence for the pathway: by sequence model
Member: D-alanyl carrier protein, gene dltC (lwe0954), UniProt A0AH90
  Location: Cytoplasm
  Function: Carrier protein involved in the D-alanylation of lipoteichoic acid (LTA). The loading of thioester-linked D-alanine onto DltC is catalyzed by D-alanine--D-alanyl carrier protein ligase DltA. The DltC-carried D-alanyl group is further transferred to cell membrane phosphatidylglycerol (PG) by forming an ester bond, probably catalyzed by DltD. D-alanylation of LTA plays an important role in modulating the properties of the cell wall in Gram-positive bacteria, influencing the net charge of the cell wall.
  Evidence for the pathway: by sequence model
